Reaction: O2 + cis-14-isoprene = (4Z,8Z)-4,8-dimethyl-12-oxotrideca-4,8-dienal
Mass and charge balanced.
Compounds:
- O2 (MNXM735438; chebi:15379), O2, charge 0, SMILES O=O
- cis-14-isoprene (MNXM744234; seedM:cpd36434), C15H24*2, charge 0, SMILES [*]C/C=C(/C)CC/C=C(/C)CC/C=C(/C)C[*]
- (4Z,8Z)-4,8-dimethyl-12-oxotrideca-4,8-dienal (MNXM745784; chebi:139337), C15H24O2, charge 0, SMILES CC(=O)CC/C=C(/C)CC/C=C(/C)CCC=O

The same reaction in each source database:
- ModelSEED: O2 + cis-14-isoprene = (4Z,8Z)-4,8-dimethyl-12-oxotrideca-4,8-dienal

Names: exo-cleaving rubber dioxygenase
EC numbers: 1.13.11.85 (exo-cleaving rubber dioxygenase)
Source identifiers: ModelSEED rxn41912
MetaNetX MNXR184311
